Spectinomycin
KEGG drug group DG00634

Class:
  Antibacterial
  DG01447  Aminoglycoside antibiotic

Members:
  D08526  Spectinomycin (INN)
  D00869  Spectinomycin hydrochloride (USP); Spectinomycin hydrochloride hydrate (JP19)  <JP>

Comment:
  ATC code: J01XX04
